# ZNF24 (zinc finger protein 24)

Organism: Homo sapiens
Source: OmniPath curated transcription factor targets

Targets, with the resources that list them (5):
- CCND1 (cyclin D1): CollecTRI, DoRothEA, ExTRI, TRRUST; PMID 22213192
- CTNNB1 (catenin beta 1): CollecTRI, DoRothEA, ExTRI, NTNU.Curated, TRRUST; PMID 22213192, 24224020
- MSLN (mesothelin): CollecTRI, DoRothEA, TRRUST; PMID 23025254
- PDGFRB (platelet derived growth factor receptor beta): CollecTRI, DoRothEA, ExTRI, NTNU.Curated, TRRUST; PMID 20510677
- VEGFA (vascular endothelial growth factor A): CollecTRI, DoRothEA, ExTRI, TRRUST; PMID 17875714, 20510677, 23212515
